Outline of pathways and glycan structures in this report
Distal tip cell migration mutants of Caenorhabditis elegans are rescued by bioequivalent outputs from chondroitin and N-glycosylation pathways. James W. Dennis, et al. J Biol Chem. 2025 Dec;301(12). PMC12721165, F1

Outline of pathways and glycan structures in this report.A, Chondroitin biosynthesis is initiated in the ER and chains are extended in the Golgi. B, the hexosamine biosynthesis pathway (HBP) supplies the rate-limiting substrate, UDP-GlcNAc, to the MGAT enzymes of the N-glycan branching pathway. GALE-1 epimerase converts UDP-GlcNAc to UDP-GalNAc as required for biosynthesis of chondroitin, glycolipid, and glycoproteins. C, co-translational N-glycosylation of proteins in the secretory pathway of vertebrates and C. elegans is conserved, but remodeling in cis/medial Golgi differs after the action of MGAT-1 (encoded by gly-12, gly13 and gly-14). A portion becomes paucimannose by the action of HEX β-hexosaminidase and α-mannosidases (solid arrow), while the rest become GlcNAc-branched complex-type glycans, either unsubstituted, capped by a β4-linked GalNAc or phosphorylcholine (PC). In the MGAT-1 triple mutant, complex-type N-glycans are absent, and the MGAT-1 precursor is redirected to a subset of paucimannose structures (27). D, The GalNAcβ1-4GlcA repeats in chondroitin, and the GalNAcβ1-4GlcNAc (LacdiNAc) product of NGAT-1 in complex-type N-glycans are potential ligands for galectins. LEC −1, −2, −3, −4, −5 are tandem repeat-type galectins with two carbohydrate recognition domains (CRD). LEC −6, −7, −8, −9, −10, −11 are prototype galectins with one CRD, and some with intrinsically disordered regions (IDR) as in mammalian galectin-3

Possible Homo sapiens genes, matched automatically to the figure's text: GAL, TH, GNA12, PGM3
